Signed pathway graph from Reactome. Organism: Homo sapiens.

FASL:FAS Receptor Trimer:FADD complex is a complex of FASL:FAS Receptor Trimer:FADD:pro-Caspase-8 DISC
TRAF2:TRADD:RIP1:FADD is a complex of TRADD:TRAF2:RIP1:FADD:Capase-8 Complex
TRAIL:TRAIL receptor-2:FADD complex is a complex of TRAIL:TRAIL receptor-2 Trimer:FADD:Caspase-8 precursor complex
CASP8 is released or formed from TRAIL:TRAIL receptor-2 Trimer:FADD:Caspase-8 precursor complex, FASL:FAS Receptor Trimer:FADD:pro-Caspase-8 DISC, TRADD:TRAF2:RIP1:FADD:Capase-8 Complex

Genes (5): CASP8, FADD, FAS, TRADD, TRAF2

Pathway: Activation of Pro-Caspase 8